SAMD9L (Homo sapiens): relations recorded in Comparative Toxicogenomics Database
Gene-to-gene relations here were derived automatically, often by joining two papers through a shared chemical. They need not mean that one gene acts on the other.

SAMD9L has its expression controlled by IFNA1 [PMID 20370541]; IFNA13 [PMID 20370541].
SAMD9L is affected by (-)-demecolcine [PMID 23649840]; (-)-epigallocatechin 3-gallate [PMID 22079256]; 17beta-estradiol [PMID 21185374]; 2,2',4,4',5,5'-hexachlorobiphenyl [PMID 20638727]; 2,2',4,4'-Tetrabromodiphenyl ether [PMID 31675489]; 2,4,6-tribromophenol [PMID 31675489]; 2,4-dibromophenyl 2,4,6-tribromophenyl ether [PMID 31675489]; 3,3',5,5'-tetrabromobisphenol A [PMID 31675489]; BKM120 [PMID 36139627]; CGP 52608 [PMID 28238834]; N(alpha)-methyl-L-tryptophan [PMID 31054353]; S-(1,2-dichlorovinyl)-L-cysteine [PMID 35811015]; aflatoxin B1 [PMID 20106945]; all-trans-retinoic acid [PMID 23724009, 33167477]; avobenzone [PMID 31016361]; benzo[a]pyrene [PMID 27901495]; bisphenol A [PMID 25181051, 29275510, 31675489]; chromium(6+) [PMID 30690063]; cisplatin [PMID 27392435]; cyclosporin A [PMID 20106945, 33631201]; decabromodiphenyl ether [PMID 31675489]; doxorubicin [PMID 29803840]; formaldehyde [PMID 23649840]; lipopolysaccharide [PMID 35811015]; nickel atom [PMID 23195993, 25583101].
SAMD9L is affected by paracetamol [PMID 26690555]; perfluorooctane-1-sulfonic acid [PMID 27153767]; potassium chromate [PMID 22079256, 22714537]; propanal [PMID 26079696]; silicon dioxide [PMID 25895662]; sodium arsenite [PMID 28595984, 34032870]; sotorasib [PMID 36139627]; temozolomide [PMID 31758290]; trametinib [PMID 36139627]; zidovudine [PMID 20370541].
SAMD9L is in a complex with RORA.